# AcnR regulon

Organism: Mycobacterium smegmatis str. MC2 155
Source: RegPrecise 3
Regulator type: Transcription factor
Size: 3 genes in 2 operons
Method: comparative genomics reconstruction; positions are relative to the first gene's start codon

Regulated operons:
Operon aceA
  Site: CAGTACGGGCGTACTG at -233 (score 5.3)
  aceA (MSMEG_0911): Isocitrate lyase (EC 4.1.3.1)
Operon acnA-acnR
  Site: CAGGACAAGCGTACTG at -74 (score 5.8)
  acnA (MSMEG_3143): Aconitate hydratase (EC 4.2.1.3)
  acnR (MSMEG_3142): Aconitase gene transcriptional regulator AcnR, TetR family

Biological process: Tricarboxylic acid cycle
Effector: Citrate
Regulator family: TetR
Regulator locus tag: MSMEG_3142
Regulog: AcnR - Mycobacteriaceae
